Target: ACTR1A
Organism: Homo sapiens
Identifier: P61163
Protein name: Alpha-centractin

Regulation collected from pathway and interaction resources:
- hsa-miR-15a-5p targets the mRNA of ACTR1A [miRecords; PMID 18362358]
- hsa-miR-16 targets the mRNA of ACTR1A [miRecords; PMID 18362358]
- Binding partners, no direction known: ACTR10 [BioGRID, HINT; PMID 12857853, 33961781]; DCTN1 [HPRD, Wang; PMID 7878030]; DCTN2 [HINT, Wang; PMID 33961781, 35271311]; DCTN4 [BioGRID, HINT, HPRD; PMID 10671518, 33961781, 10074429]; DYNC1H1 [HINT, Wang; PMID 26496610, 35271311]; MAPRE1 [HINT, Wang; PMID 26496610, 35271311]; SPTBN2 [HINT, HPRD, Lit-BM-17; PMID 11357136, 11461920]

Intercellular roles and location: intracellular